MNXR153871: Efflux of 2-hydroxy-atorvastatin-lactone-glucuronide into bile

Reaction: H(+) (MNXM1) [side 1] + ADP (MNXM40333) [side 1] + 2-hydroxy-atorvastatin-lactone-glucuronide (MNXM744414) [side 2] + phosphate (MNXM9) [side 1] = ATP (MNXM3) [side 1] + 2-hydroxy-atorvastatin-lactone-glucuronide (MNXM744414) [side 1] + H2O (WATER) [side 1]
Mass and charge balanced. Transport between compartments.

The same reaction in each source database:
- BiGG 2HATVLACGLUCteb (Efflux of 2-hydroxy-atorvastatin-lactone-glucuronide into bile): ADP C10H12N5O10P2 [cytosol] + H+ [cytosol] + Phosphate [cytosol] + 2-hydroxy-atorvastatin-lactone-glucuronide [extracellular] = ATP C10H12N5O13P3 [cytosol] + H2O H2O [cytosol] + 2-hydroxy-atorvastatin-lactone-glucuronide [cytosol]
- VMH 2HATVLACGLUCteb: Water [cytosol] + ATP [cytosol] + 2-hydroxy-atorvastatin-lactone-glucuronide [cytosol] => h [cytosol] + ADP [cytosol] + hydrogenphosphate [cytosol] + 2-hydroxy-atorvastatin-lactone-glucuronide [extracellular]
